Malonyl-CoA biosynthesis in Bacillus cereus (strain ATCC 14579 / DSM 31 / CCUG 7414 / JCM 2152 / NBRC 15305 / NCIMB 9373 / NCTC 2599 / NRRL B-3711)

Class: Lipid metabolism

Sub-pathway: malonyl-CoA from acetyl-CoA
Step 1 of 1: Acetyl-coenzyme A carboxylase carboxyl transferase subunit alpha, gene accA (BC_4601), UniProt Q817F2, EC 2.1.3.15
  N(6)-carboxybiotinyl-L-lysyl-[protein] + acetyl-CoA = N(6)-biotinyl-L-lysyl-[protein] + malonyl-CoA [RHEA:54728]
  Location: Cytoplasm
  Function: Component of the acetyl coenzyme A carboxylase (ACC) complex. First, biotin carboxylase catalyzes the carboxylation of biotin on its carrier protein (BCCP) and then the CO(2) group is transferred by the carboxyltransferase to acetyl-CoA to form malonyl-CoA.
  Evidence for the pathway: by sequence model
Step 1 of 1: Acetyl-coenzyme A carboxylase carboxyl transferase subunit beta, gene accD (BC_4602), UniProt Q817F1, EC 2.1.3.15
  N(6)-carboxybiotinyl-L-lysyl-[protein] + acetyl-CoA = N(6)-biotinyl-L-lysyl-[protein] + malonyl-CoA [RHEA:54728]
  Cofactors: Zn(2+)
  Location: Cytoplasm
  Evidence for the pathway: by sequence model
